# Fur regulon

Organism: Haemophilus parasuis SH0165
Source: RegPrecise 3
Regulator type: Transcription factor
Regulation mode: repressor (activator)
Size: 13 genes in 6 operons
Method: comparative genomics reconstruction; positions are relative to the first gene's start codon

Regulated operons:
Operon hmuT-hmuU-hmuV
  Site: TAAAATAAGAACCTTTATC at -34 (score 4.1)
  hmuT (HAPS_1572): Hemin-binding periplasmic protein hmuT precursor
  hmuU (HAPS_1571): Hemin transport system permease protein hmuU
  hmuV (HAPS_1570): hemin transport system ATP-binding protein HmuV
Operon icdA
  Site: TAAAATTATTTTCATTATT at -193 (score 4.8)
  icdA (HAPS_2276): Isocitrate dehydrogenase [NADP] (EC 1.1.1.42)
Operon sitA-sitB-sitC-sitD
  Sites: GTTATTGAGAATCATTTTT at -92 (score 4.8); GAGAATCATTTTTATTTGT at -86 (score 4.4)
  sitA (HAPS_1097): Manganese ABC transporter, periplasmic-binding protein SitA
  sitB (HAPS_1098): Manganese ABC transporter, ATP-binding protein SitB
  sitC (HAPS_1099): Manganese ABC transporter, inner membrane permease protein SitC
  sitD (HAPS_1100): Manganese ABC transporter, inner membrane permease protein SitD
Operon hugX-hugZ
  Site: ATAAATAATAATCATTATC at -135 (score 5.3)
  hugX (HAPS_1055): Putative heme iron utilization protein
  hugZ (HAPS_1056): Putative heme iron utilization protein
Operon cjrA-cjrC
  Sites: TAAAATGATAATTATTATC at -69 (score 5.4); GATAATTATTATCAATTGA at -63 (score 4.6)
  cjrA (HAPS_1569): hypothetical protein
  cjrC (HAPS_1568): TonB-dependent receptor
Operon tyrS
  Sites: CTTTATGATAATTATTATC at -163 (score 4.8); GATAATTATTATCATCTAG at -157 (score 4.1)
  tyrS (HAPS_1651): Tyrosyl-tRNA synthetase (EC 6.1.1.1)

Biological process: Iron homeostasis
Effector: Iron ion, (Fe2+)
Regulator family: FUR
Regulator locus tag: HAPS_2260
Regulog: Fur - Pasteurellales
